Targets of CST6 (part 1 of 2)
Saccharomyces cerevisiae S288C, Saccharomyces Genome Database

Regulator gene: YIL036W, Cst6p

Targets (601):
- SNR54 (snR54), ncRNA: microarray RNA expression level
- SNR59 (snR59), ncRNA: microarray RNA expression level
- EFB1 (YAL003W), translation elongation factor 1 subunit beta: microarray RNA expression level
- CYS3 (YAL012W), cystathionine gamma-lyase CYS3: microarray RNA expression level
- CDC19 (YAL038W), pyruvate kinase CDC19: microarray RNA expression level
- ERV46 (YAL042W), retrograde cargo receptor ERV46: microarray RNA expression level
- BDH2 (YAL061W), putative dehydrogenase BDH2: microarray RNA expression level
- YAR009C, truncated gag-pol fusion protein: microarray RNA expression level
- YAR010C, gag protein: microarray RNA expression level
- ADE1 (YAR015W), phosphoribosylaminoimidazolesuccinocarboxamide synthase: microarray RNA expression level
- PHO11 (YAR071W), acid phosphatase PHO11: microarray RNA expression level
- YAR075W: microarray RNA expression level
- HTB2 (YBL002W), histone H2B: microarray RNA expression level
- HTA2 (YBL003C), histone H2A: microarray RNA expression level
- NCL1 (YBL024W), tRNA (cytosine-C5-)-methyltransferase: microarray RNA expression level
- RPL19B (YBL027W), 60S ribosomal protein eL19 RPL19B: microarray RNA expression level
- HEK2 (YBL032W), Hek2p: microarray RNA expression level
- PTC3 (YBL056W), type 2C protein phosphatase PTC3: microarray RNA expression level
- PRX1 (YBL064C), thioredoxin peroxidase PRX1: microarray RNA expression level
- RPS8A (YBL072C), 40S ribosomal protein eS8 RPS8A: microarray RNA expression level
- YBL077W: microarray RNA expression level
- YBL081W, uncharacterized protein: microarray RNA expression level
- ALG3 (YBL082C), dolichyl-P-Man:Man(5)GlcNAc(2)-PP-dolichol alpha-1,3-mannosyltransferase: microarray RNA expression level
- YBL083C: microarray RNA expression level
- RPL23A (YBL087C), 60S ribosomal protein uL14 RPL23A: microarray RNA expression level
- RPL32 (YBL092W), 60S ribosomal protein eL32 RPL32: microarray RNA expression level
- YBL111C, uncharacterized protein: microarray RNA expression level
- YBL113C, uncharacterized protein: microarray RNA expression level
- RCR1 (YBR005W), Rcr1p: microarray RNA expression level
- UGA2 (YBR006W), succinate-semialdehyde dehydrogenase (NAD(P)(+)): microarray RNA expression level
- HHF1 (YBR009C), histone H4: microarray RNA expression level
- HHT1 (YBR010W), histone H3: microarray RNA expression level
- YBR012W-A, gag protein: microarray RNA expression level
- MNN2 (YBR015C), alpha-1,2-mannosyltransferase MNN2: microarray RNA expression level
- RPL4A (YBR031W), 60S ribosomal protein uL4 RPL4A: microarray RNA expression level
- YRO2 (YBR054W), Yro2p: microarray RNA expression level
- MRX18 (YBR056W), 17-beta-hydroxysteroid dehydrogenase-like protein: microarray RNA expression level
- TIP1 (YBR067C), putative lipase: microarray RNA expression level
- BAP2 (YBR068C), branched-chain amino acid permease BAP2: microarray RNA expression level
- TAT1 (YBR069C), amino acid transporter TAT1: microarray RNA expression level
- HSP26 (YBR072W), chaperone protein HSP26: microarray RNA expression level
- ECM33 (YBR078W), Ecm33p: microarray RNA expression level
- RPL19A (YBR084C-A), 60S ribosomal protein eL19 RPL19A: microarray RNA expression level
- PHO3 (YBR092C), acid phosphatase PHO3: microarray RNA expression level
- VID24 (YBR105C), glucose-induced degradation complex subunit VID24: microarray RNA expression level
- SND3 (YBR106W), Snd3p: microarray RNA expression level
- CMD1 (YBR109C), calmodulin: chromatin immunoprecipitation-chip
- ALG1 (YBR110W), chitobiosyldiphosphodolichol beta-1,4 mannosyltransferase: chromatin immunoprecipitation-chip
- YBR116C: microarray RNA expression level
- TKL2 (YBR117C), transketolase TKL2: microarray RNA expression level
- TEF2 (YBR118W), translation elongation factor EF-1 alpha: microarray RNA expression level
- GRS1 (YBR121C), glycine--tRNA ligase: microarray RNA expression level
- TPS1 (YBR126C), alpha,alpha-trehalose-phosphate synthase (UDP-forming) TPS1: microarray RNA expression level
- SUP45 (YBR143C), translation termination factor eRF1: microarray RNA expression level
- ADH5 (YBR145W), alcohol dehydrogenase ADH5: microarray RNA expression level
- AMN1 (YBR158W), Amn1p: microarray RNA expression level
- TOS1 (YBR162C), Tos1p: microarray RNA expression level
- POP7 (YBR167C), ribonuclease P/MRP protein subunit POP7: chromatin immunoprecipitation-chip
- PEX32 (YBR168W), Pex32p: chromatin immunoprecipitation-chip
- RPS6B (YBR181C), 40S ribosomal protein eS6 RPS6B: microarray RNA expression level
- GDT1 (YBR187W), putative ribosome biosynthesis protein GDT1: microarray RNA expression level
- RPS9B (YBR189W), 40S ribosomal protein uS4 RPS9B: microarray RNA expression level
- RPL21A (YBR191W), 60S ribosomal protein eL21 RPL21A: microarray RNA expression level
- PGI1 (YBR196C), glucose-6-phosphate isomerase: microarray RNA expression level
- PDB1 (YBR221C), pyruvate dehydrogenase (acetyl-transferring) subunit E1 beta: microarray RNA expression level
- OM14 (YBR230C), Om14p: microarray RNA expression level
- AAG1 (YBR238C), TORC1-signaling effector AAG1: microarray RNA expression level
- GPX2 (YBR244W), glutathione peroxidase GPX2: microarray RNA expression level
- RRT2 (YBR246W), diphthamide synthase: microarray RNA expression level
- ARO4 (YBR249C), 3-deoxy-7-phosphoheptulonate synthase ARO4: microarray RNA expression level
- SHM1 (YBR263W), glycine hydroxymethyltransferase SHM1: microarray RNA expression level
- SSH1 (YBR283C), Ssh1p: microarray RNA expression level
- APE3 (YBR286W), aminopeptidase Y: microarray RNA expression level
- ILV6 (YCL009C), acetolactate synthase regulatory subunit: microarray RNA expression level
- YCL020W, gag protein: microarray RNA expression level
- RRP7 (YCL031C), Rrp7p: microarray RNA expression level
- GRX1 (YCL035C), dithiol glutaredoxin GRX1: microarray RNA expression level
- GLK1 (YCL040W), glucokinase: microarray RNA expression level
- YCL042W, uncharacterized protein: microarray RNA expression level
- PDI1 (YCL043C), protein disulfide isomerase PDI1: microarray RNA expression level
- EMC1 (YCL045C), Emc1p: microarray RNA expression level
- APA1 (YCL050C), bifunctional AP-4-A phosphorylase/ADP sulfurylase: microarray RNA expression level
- SPB1 (YCL054W), 27S pre-rRNA (guanosine2922-2'-O)-methyltransferase: microarray RNA expression level
- CIT2 (YCR005C), citrate (Si)-synthase CIT2: microarray RNA expression level
- PGK1 (YCR012W), phosphoglycerate kinase: microarray RNA expression level
- RBP95 (YCR016W), RNA-binding ribosome assembly factor RBP95: microarray RNA expression level
- RPS14A (YCR031C), 40S ribosomal protein uS11 RPS14A: microarray RNA expression level
- ELO2 (YCR034W), fatty acid elongase ELO2: microarray RNA expression level
- PER1 (YCR044C), Per1p: microarray RNA expression level
- THR4 (YCR053W), threonine synthase THR4: microarray RNA expression level
- PAT1 (YCR077C), deadenylation-dependent mRNA-decapping factor PAT1: microarray RNA expression level
- TUP1 (YCR084C), chromatin-silencing transcriptional regulator TUP1: microarray RNA expression level
- YCR087C-A, uncharacterized protein: microarray RNA expression level
- YDL011C: microarray RNA expression level
- NOP1 (YDL014W), rRNA methyltransferase NOP1: microarray RNA expression level
- GPD1 (YDL022W), glycerol-3-phosphate dehydrogenase (NAD(+)) GPD1: microarray RNA expression level
- YDL023C: microarray RNA expression level
- BSC1 (YDL037C), Bsc1p: microarray RNA expression level
- RPS29B (YDL061C), 40S ribosomal protein uS14 RPS29B: microarray RNA expression level
- RPL31A (YDL075W), 60S ribosomal protein eL31 RPL31A: microarray RNA expression level
- RPP1A (YDL081C), ribosomal protein P1 RPP1A: microarray RNA expression level
- RPL13A (YDL082W), 60S ribosomal protein eL13 RPL13A: microarray RNA expression level
- RPS16B (YDL083C), 40S ribosomal protein uS9 RPS16B: microarray RNA expression level
- PMT1 (YDL095W), dolichyl-phosphate-mannose-protein mannosyltransferase PMT1: microarray RNA expression level
- OPI6 (YDL096C), Dubious open reading frame; unlikely to encode a functional protein, based on available experimental and comparative sequence data; partially overlaps verified gene PMT1/YDL095W; YDL096C is not essential: microarray RNA expression level
- RPP1B (YDL130W), ribosomal protein P1 RPP1B: microarray RNA expression level
- STF1 (YDL130W-A), ATPase-binding protein: microarray RNA expression level
- CCT4 (YDL143W), chaperonin-containing T-complex subunit CCT4: microarray RNA expression level
- VMA1 (YDL185W), H(+)-transporting V1 sector ATPase subunit A: microarray RNA expression level
- TRM8 (YDL201W), tRNA (guanine46-N7)-methyltransferase: microarray RNA expression level
- YDL228C: microarray RNA expression level
- RPL4B (YDR012W), 60S ribosomal protein uL4 RPL4B: microarray RNA expression level
- REG1 (YDR028C), protein phosphatase regulator REG1: chromatin immunoprecipitation-chip
- YDR034C-C, gag protein: microarray RNA expression level
- CPP3 (YDR034W-B), cysteine-rich palmitoylated domain-containing protein CPP3: microarray RNA expression level
- TPI1 (YDR050C), triose-phosphate isomerase TPI1: microarray RNA expression level
- RPS13 (YDR064W), 40S ribosomal protein uS15 RPS13: microarray RNA expression level
- OCA6 (YDR067C), protein-tyrosine-phosphatase: chromatin immunoprecipitation-chip
- DOS2 (YDR068W), Dos2p: chromatin immunoprecipitation-chip
- YDR098C-A, gag protein: microarray RNA expression level
- YDR098C-B, gag-pol fusion protein: microarray RNA expression level
- VBA4 (YDR119W), Vba4p: microarray RNA expression level
- TRM1 (YDR120C), tRNA (guanine26-N2)-dimethyltransferase: microarray RNA expression level
- HOM2 (YDR158W), aspartate-semialdehyde dehydrogenase: microarray RNA expression level
- YDR170W-A, gag protein: microarray RNA expression level
- CCT6 (YDR188W), chaperonin-containing T-complex subunit CCT6: microarray RNA expression level
- MSS116 (YDR194C), ATP-dependent RNA helicase: microarray RNA expression level
- YDR210W-A, gag protein: microarray RNA expression level
- HTA1 (YDR225W), histone H2A: microarray RNA expression level
- SEC26 (YDR238C), coatomer subunit beta: microarray RNA expression level
- YDR261C-C, gag protein: microarray RNA expression level
- YDR261C-D, gag-pol fusion protein: microarray RNA expression level
- YDR316W-A, gag protein: microarray RNA expression level
- ASP1 (YDR321W), asparaginase ASP1: microarray RNA expression level
- GPI8 (YDR331W), GPI-anchor transamidase: microarray RNA expression level
- YDR341C, arginine--tRNA ligase: microarray RNA expression level
- HXT3 (YDR345C), hexose transporter HXT3: microarray RNA expression level
- TRP4 (YDR354W), anthranilate phosphoribosyltransferase: microarray RNA expression level
- YDR365W-B, gag-pol fusion protein: microarray RNA expression level
- VPS74 (YDR372C), Vps74p: chromatin immunoprecipitation-chip
- FRQ1 (YDR373W), frequenin: chromatin immunoprecipitation-chip
- RPP2B (YDR382W), ribosomal protein P2 RPP2B: microarray RNA expression level
- EFT2 (YDR385W), elongation factor 2: microarray RNA expression level
- RPL12B (YDR418W), 60S ribosomal protein uL11 RPL12B: microarray RNA expression level
- TIF35 (YDR429C), translation initiation factor eIF3 core subunit g: microarray RNA expression level
- YDR433W: microarray RNA expression level
- YDR444W, putative hydrolase: microarray RNA expression level
- RPS18A (YDR450W), 40S ribosomal protein uS13 RPS18A: microarray RNA expression level
- TSA2 (YDR453C), thioredoxin peroxidase TSA2: microarray RNA expression level
- GUK1 (YDR454C), guanylate kinase: microarray RNA expression level
- MFA1 (YDR461W), mating pheromone a: microarray RNA expression level
- VAC8 (YEL013W), protein anchor VAC8: microarray RNA expression level
- SNU13 (YEL026W), RNA binding protein SNU13: microarray RNA expression level
- GDA1 (YEL042W), guanosine diphosphatase: microarray RNA expression level
- RPL12A (YEL054C), 60S ribosomal protein uL11 RPL12A: microarray RNA expression level
- PMI40 (YER003C), mannose-6-phosphate isomerase PMI40: microarray RNA expression level
- NTF2 (YER009W), Ran GTPase-binding protein NTF2: microarray RNA expression level
- GCD11 (YER025W), translation initiation factor eIF2 subunit gamma: microarray RNA expression level
- ARB1 (YER036C), ATP-binding cassette family ATPase ARB1: microarray RNA expression level
- PHM8 (YER037W), bifunctional nucleotidase/lysophosphatidic acid phosphatase: microarray RNA expression level
- KRE29 (YER038C), Smc5-Smc6 complex subunit KRE29: microarray RNA expression level
- SAH1 (YER043C), adenosylhomocysteinase: microarray RNA expression level
- HOM3 (YER052C), aspartate kinase: microarray RNA expression level
- HIS1 (YER055C), ATP phosphoribosyltransferase: microarray RNA expression level
- FCY2 (YER056C), purine-cytosine permease: microarray RNA expression level
- RPL34A (YER056C-A), 60S ribosomal protein eL34 RPL34A: microarray RNA expression level
- RNR1 (YER070W), ribonucleotide-diphosphate reductase subunit RNR1: microarray RNA expression level
- YER079W, uncharacterized protein: microarray RNA expression level
- ILV1 (YER086W), threonine ammonia-lyase ILV1: microarray RNA expression level
- TRP2 (YER090W), anthranilate synthase TRP2: microarray RNA expression level
- RPS8B (YER102W), 40S ribosomal protein eS8 RPS8B: microarray RNA expression level
- KAP123 (YER110C), karyopherin KAP123: microarray RNA expression level
- RPL23B (YER117W), 60S ribosomal protein uL14 RPL23B: microarray RNA expression level
- SHO1 (YER118C), osmosensor SHO1: microarray RNA expression level
- SCS2 (YER120W), phosphatidylinositol-binding protein SCS2: microarray RNA expression level
- RPS26B (YER131W), 40S ribosomal protein eS26 RPS26B: microarray RNA expression level
- YER137C-A, gag protein: microarray RNA expression level
- FTR1 (YER145C), high-affinity iron permease FTR1: microarray RNA expression level
- LSM5 (YER146W), RNA-binding protein LSM5: microarray RNA expression level
- SPI1 (YER150W), Spi1p: microarray RNA expression level
- YER159C-A, gag protein: microarray RNA expression level
- PAB1 (YER165W), polyadenylate-binding protein: microarray RNA expression level
- YFL002W-B, gag protein: microarray RNA expression level
- HSP12 (YFL014W), lipid-binding protein HSP12: microarray RNA expression level
- STE2 (YFL026W), alpha-factor pheromone receptor STE2: microarray RNA expression level
- HAC1 (YFL031W), transcription factor HAC1: microarray RNA expression level
- TUB2 (YFL037W), beta-tubulin: microarray RNA expression level
- SEC53 (YFL045C), phosphomannomutase SEC53: microarray RNA expression level
- GCN20 (YFR009W), putative AAA family ATPase GCN20: microarray RNA expression level
- GSY1 (YFR015C), glycogen (starch) synthase GSY1: microarray RNA expression level
- IGD1 (YFR017C), Igd1p: microarray RNA expression level
- RPL2A (YFR031C-A), 60S ribosomal protein uL2 RPL2A: microarray RNA expression level
- RPL29 (YFR032C-A), 60S ribosomal protein eL29 RPL29: microarray RNA expression level
- IRC7 (YFR055W), cysteine-S-conjugate beta-lyase IRC7: microarray RNA expression level
- PMA1 (YGL008C), H(+)-exporting P2-type ATPase PMA1: microarray RNA expression level
- ERG4 (YGL012W), delta(24(24(1)))-sterol reductase: microarray RNA expression level
- PUF4 (YGL014W), Puf4p: microarray RNA expression level
- KAP122 (YGL016W), Kap122p: microarray RNA expression level
- STT3 (YGL022W), dolichyl-diphosphooligosaccharide--protein glycosyltransferase subunit STT3: microarray RNA expression level
- SCW11 (YGL028C), putative glucan endo-1,3-beta-D-glucosidase: microarray RNA expression level
- RPL30 (YGL030W), 60S ribosomal protein eL30 RPL30: microarray RNA expression level
- RPL24A (YGL031C), 60S ribosomal protein eL24 RPL24A: microarray RNA expression level
- AGA2 (YGL032C), Aga2p: microarray RNA expression level
- DBP3 (YGL078C), RNA-dependent ATPase DBP3: microarray RNA expression level
- YGL102C: microarray RNA expression level
- RPL28 (YGL103W), 60S ribosomal protein uL15 RPL28: microarray RNA expression level
- ARC1 (YGL105W), Arc1p: microarray RNA expression level
- PRP43 (YGL120C), DEAH-box ATP-dependent RNA helicase PRP43: microarray RNA expression level
- GPG1 (YGL121C), Gpg1p: microarray RNA expression level
- RPS2 (YGL123W), 40S ribosomal protein uS5 RPS2: microarray RNA expression level
- RPL1B (YGL135W), 60S ribosomal protein uL1 RPL1B: microarray RNA expression level
- ROK1 (YGL171W), RNA-dependent ATPase ROK1: microarray RNA expression level
- EMP24 (YGL200C), Emp24p: microarray RNA expression level
- VRG4 (YGL225W), GDP-mannose transporter: microarray RNA expression level
- ADE5,7 (YGL234W), bifunctional aminoimidazole ribotide synthase/glycinamide ribotide synthase: microarray RNA expression level
- CSE1 (YGL238W), importin-alpha export receptor: microarray RNA expression level
- GUS1 (YGL245W), glutamate--tRNA ligase GUS1: microarray RNA expression level
- HXK2 (YGL253W), hexokinase 2: microarray RNA expression level
- EFM5 (YGR001C), protein-lysine N-methyltransferase: microarray RNA expression level
- STF2 (YGR008C), ATPase-stabilizing factor family protein: microarray RNA expression level
- UGA1 (YGR019W), 4-aminobutyrate transaminase: microarray RNA expression level
- VMA7 (YGR020C), H(+)-transporting V1 sector ATPase subunit F: microarray RNA expression level
- RPS25A (YGR027C), 40S ribosomal protein eS25 RPS25A: microarray RNA expression level
- YGR027W-A, gag protein: microarray RNA expression level
- GSC2 (YGR032W), 1,3-beta-glucan synthase GSC2: microarray RNA expression level
- RPL26B (YGR034W), 60S ribosomal protein uL24 RPL26B: microarray RNA expression level
- YGR038C-A, gag protein: microarray RNA expression level
- FMP48 (YGR052W), protein kinase FMP48: microarray RNA expression level
- YGR054W, translation initiation factor 2A: microarray RNA expression level
- RPL11B (YGR085C), 60S ribosomal protein uL5 RPL11B: microarray RNA expression level
- PDC6 (YGR087C), indolepyruvate decarboxylase 6: microarray RNA expression level
- UTP22 (YGR090W), rRNA-processing protein UTP22: microarray RNA expression level
- VAS1 (YGR094W), valine--tRNA ligase: microarray RNA expression level
- VOA1 (YGR106C), Voa1p: microarray RNA expression level
- RPS23A (YGR118W), 40S ribosomal protein uS12 RPS23A: microarray RNA expression level
- PPT1 (YGR123C), protein serine/threonine phosphatase: microarray RNA expression level
- ASN2 (YGR124W), asparagine synthase (glutamine-hydrolyzing) 2: microarray RNA expression level
- ENP2 (YGR145W), ribosome biosynthesis protein ENP2: microarray RNA expression level
- RPL24B (YGR148C), 60S ribosomal protein eL24 RPL24B: microarray RNA expression level
- CYS4 (YGR155W), cystathionine beta-synthase CYS4: microarray RNA expression level
- NSR1 (YGR159C), Nsr1p: microarray RNA expression level
- YGR160W: microarray RNA expression level
- YGR161C-C, gag protein: microarray RNA expression level
- YGR161C-D, gag-pol fusion protein: microarray RNA expression level
- YGR161W-A, gag protein: microarray RNA expression level
- ATF2 (YGR177C), alcohol O-acetyltransferase: microarray RNA expression level
- RNR4 (YGR180C), ribonucleotide-diphosphate reductase subunit RNR4: microarray RNA expression level
- TYS1 (YGR185C), tyrosine--tRNA ligase TYS1: microarray RNA expression level
- TDH3 (YGR192C), glyceraldehyde-3-phosphate dehydrogenase (phosphorylating) TDH3: microarray RNA expression level
- ADE3 (YGR204W), trifunctional formate-tetrahydrofolate ligase/methenyltetrahydrofolate cyclohydrolase/methylenetetrahydrofolate dehydrogenase ADE3: microarray RNA expression level
- RPS0A (YGR214W), 40S ribosomal protein uS2 RPS0A: microarray RNA expression level
- YHB1 (YGR234W), flavohemoglobin: microarray RNA expression level
- PFK1 (YGR240C), 6-phosphofructokinase subunit alpha: microarray RNA expression level
- SOL4 (YGR248W), 6-phosphogluconolactonase SOL4: microarray RNA expression level
- ENO1 (YGR254W), phosphopyruvate hydratase ENO1: microarray RNA expression level
- YGR259C: microarray RNA expression level
- SCW4 (YGR279C), putative family 17 glucosidase: microarray RNA expression level
- BGL2 (YGR282C), glucan 1,3-beta-glucosidase: microarray RNA expression level
- ZUO1 (YGR285C), zuotin: microarray RNA expression level
- RPL14B (YHL001W), 60S ribosomal protein eL14 RPL14B: microarray RNA expression level
- PRS3 (YHL011C), ribose phosphate diphosphokinase subunit PRS3: microarray RNA expression level
- RPS20 (YHL015W), 40S ribosomal protein uS10 RPS20: microarray RNA expression level
- RPL8A (YHL033C), 60S ribosomal protein eL8 RPL8A: microarray RNA expression level
- EFM1 (YHL039W), protein-lysine N-methyltransferase: microarray RNA expression level
- YHL050C, uncharacterized protein: microarray RNA expression level
- RPL27A (YHR010W), 60S ribosomal protein eL27 RPL27A: microarray RNA expression level
- DED81 (YHR019C), asparagine--tRNA ligase DED81: microarray RNA expression level
- YHR020W, proline--tRNA ligase: microarray RNA expression level
- THR1 (YHR025W), homoserine kinase: microarray RNA expression level
- RPN1 (YHR027C), proteasome regulatory particle base subunit RPN1: microarray RNA expression level
- YHR033W, putative glutamate 5-kinase: microarray RNA expression level
- CUP1-1 (YHR053C), metallothionein CUP1-1: microarray RNA expression level
- CUP1-2 (YHR055C), metallothionein CUP1-2: microarray RNA expression level
- GAR1 (YHR089C), H/ACA snoRNP pseudouridylase subunit GAR1: microarray RNA expression level
- HXT5 (YHR096C), hexose transporter HXT5: microarray RNA expression level
- PAL2 (YHR097C), Pal2p: microarray RNA expression level
- GRE3 (YHR104W), trifunctional aldehyde reductase/xylose reductase/glucose 1-dehydrogenase (NADP(+)): microarray RNA expression level
- TOM71 (YHR117W), protein channel TOM71: microarray RNA expression level
- FUR1 (YHR128W), uracil phosphoribosyltransferase: microarray RNA expression level
- NSG1 (YHR133C), Nsg1p: microarray RNA expression level
- YHR138C, uncharacterized protein: microarray RNA expression level
- SPS100 (YHR139C), Sps100p: microarray RNA expression level
- RPL42B (YHR141C), 60S ribosomal protein eL42 RPL42B: microarray RNA expression level
- DSE2 (YHR143W), Dse2p: microarray RNA expression level
- ATG7 (YHR171W), Atg7p: chromatin immunoprecipitation-chip
- ENO2 (YHR174W), phosphopyruvate hydratase ENO2: microarray RNA expression level
- GND1 (YHR183W), phosphogluconate dehydrogenase (decarboxylating) GND1: microarray RNA expression level
- GPI16 (YHR188C), GPI-anchor transamidase subunit GPI16: microarray RNA expression level
- EGD2 (YHR193C), Egd2p: microarray RNA expression level
- RPS4B (YHR203C), 40S ribosomal protein eS4 RPS4B: microarray RNA expression level
- MNL1 (YHR204W), alpha-1,2-mannosidase MNL1: microarray RNA expression level
- BAT1 (YHR208W), branched-chain-amino-acid transaminase BAT1: microarray RNA expression level
- YHR214C-B, gag-pol fusion protein: microarray RNA expression level
- YHR214C-C, gag protein: microarray RNA expression level
- PHO12 (YHR215W), acid phosphatase PHO12: microarray RNA expression level
- IMD2 (YHR216W), IMP dehydrogenase IMD2: microarray RNA expression level
- YHR218W, uncharacterized protein: microarray RNA expression level
- FAA3 (YIL009W), long-chain fatty acid-CoA ligase FAA3: microarray RNA expression level
- TIR3 (YIL011W), Tir3p: microarray RNA expression level
- BAR1 (YIL015W), aspartyl protease BAR1: microarray RNA expression level
- RPL2B (YIL018W), 60S ribosomal protein uL2 RPL2B: microarray RNA expression level
- FAF1 (YIL019W), Faf1p: microarray RNA expression level
